Activation, PPARα leads to reduced production, VEGF
Key event relationship 3681, AOP-Wiki
Upstream event: Activation, PPARα
Downstream event: reduced production, VEGF

Part of:
- Peroxisome proliferator-activated receptor alpha activation leading to early life stage mortality via reduced vascular endothelial growth factor (AOP 614)